Acute Myeloid Leukemia-Related Proteins Modified by Ubiquitin and Ubiquitin-like Proteins
Acute Myeloid Leukemia-Related Proteins Modified by Ubiquitin and Ubiquitin-like Proteins. Sang-Soo Park, et al. Int J Mol Sci. 2022 Jan;23(1):514. PMC8745615, F2

Schematic diagram of the FLT3-ITD signaling pathway. c-Cbl ubiquitinates and induces proteasomal degradation of FLT3-ITD, whereas c-Cbl mutant (R420Q) could not ubiquitinate. USP9X and USP10 deubiquitinate and increase the stability of FLT3-ITD.

Candidate Homo sapiens genes, from OCR of the figure and alias matching: FLT3, TK2, MTOR, USP10, USP9X
